Regulon: TPP regulon
Species: Delftia acidovorans SPH-1
Database: RegPrecise 3
Biological process: Thiamine biosynthesis
Effector: Thiamine pyrophosphate
Regulator family: RF00059
Regulog: TPP - Comamonadaceae
Regulator type: RNA regulatory element
Size: 11 genes in 3 operons
Method: comparative genomics reconstruction; positions are relative to the first gene's start codon

Regulated operons:
Operon thiC
  Element: GCTCTGCTCCGGGGT... at -390 (score 54.4)
  thiC (Daci_2313): Thiamin biosynthesis protein ThiC
Operon thiO-thiS-thiG-thiE
  Element: TGCCGCGCAGCGCCC... at -79 (score 23.4)
  thiO (Daci_3293): Glycine oxidase ThiO (EC 1.4.3.19)
  thiS (Daci_3292): Sulfur carrier protein ThiS
  thiG (Daci_3291): Thiazole biosynthesis protein ThiG
  thiE (Daci_3290): Thiamin-phosphate pyrophosphorylase (EC 2.5.1.3)
Operon PF04443-PF05893-thiZ-thiX-thiY-oarX
  Element: GCCCTCCGCTCCGGG... at -160 (score 45.7)
  PF04443 (Daci_4530): Acyl-protein synthetase, LuxE
  PF05893 (Daci_4529): putative acyl-CoA reductase
  thiZ (Daci_4528): Hydroxymethylpyrimidine ABC transporter, ATPase component
  thiX (Daci_4527): Hydroxymethylpyrimidine ABC transporter, transmembrane component
  thiY (Daci_4526): Hydroxymethylpyrimidine ABC transporter, substrate-binding component
  oarX (Daci_4525): Thiamin-related 3-oxoacyl-[acyl-carrier protein] reductase OarX
